Acot7, acyl-CoA thioesterase 7 (Rattus norvegicus)

Lipid-related gene in the LIPID MAPS Proteome Database (LMP012564). Gene ID 26759. UniProt Q64559.

Synonyms: Bach;
Alternate names: cytosolic acyl coenzyme A thioester hydrolase; ACT; ACH1; LACH1; CTE-II; MTE-II; CTE-IIa; CTE-IIb; brain acyl-CoA hydrolase; long chain acyl-CoA thioester hydrolase;
Map Location: 5q36
EC Number: 3.1.2.2
Summary: cleaves acyl-CoA thioesters to free fatty acids and coenzyme A [RGD, Feb 2006]
Biophysicochemical Properties: Kinetic parameters: KM=5.9 uM for palmitoyl-CoA; Vmax=553 umol/min/mg enzyme with palmitoyl-CoA as substrate;
Catalytic Activity: Palmitoyl-CoA + H(2)O = CoA + palmitate.
Function: Acyl-CoA thioesterases are a group of enzymes that catalyze the hydrolysis of acyl-CoAs to the free fatty acid and coenzyme A (CoASH), providing the potential to regulate intracellular levels of acyl-CoAs, free fatty acids and CoASH. May play an important physiological function in brain. May play a regulatory role by modulating the cellular levels of fatty acyl- CoA ligands for certain transcription factors as well as the substrates for fatty acid metabolizing enzymes, contributing to lipid homeostasis. Has broad specificity, active towards fatty acyl-CoAs with chain-lengths of C8-C18.
Ptm: The N-terminus is blocked.
Similarity: Contains 2 acyl coenzyme A hydrolase domains
Subcellular Location: Cytoplasm.
Subunit: Homohexamer
Tissue Specificity: Isoform 1 is expressed constitutively in brain and testis. Isoform 2 is induced in liver by treatment with the peroxisome proliferator.
KEGG pathways: Biosynthesis of unsaturated fatty acids; Fatty acid elongation
GO function: acyl-CoA hydrolase activity (IDA); carboxylic ester hydrolase activity (IEA); long-chain fatty acyl-CoA binding (IEA); palmitoyl-CoA hydrolase activity (IEA)
GO process: coenzyme A biosynthetic process (IEA); fatty acid catabolic process (IEA); long-chain fatty-acyl-CoA catabolic process (IEA); medium-chain fatty acid biosynthetic process (IEA); medium-chain fatty-acyl-CoA catabolic process (IEA); palmitic acid biosynthetic process (IEA)
GO component: cell body (IEA); cytosol (IDA); extracellular vesicular exosome (IEA); neuron projection (IEA); nucleus (IEA)
Domains: HotDog domain; Thioesterase superfamily